zgc:171929 (ZFIN:ZDB-GENE-070820-19)
Organism: Danio rerio
Type: Gene Ontology causal activity model

Other statements:
- zgc:171929 (located in nucleus) [direct assay: PMID 20463035]